L-(-)-1-Butyl-2',6'-pipecoloxylidide
KEGG compound C07887
Also called: Levobupivacaine

[Properties]
Formula: C18H28N2O
Exact mass: 288.2202
Mol weight: 288.43

[Comment]
Same as: D08116

[Cross-references]
CAS: 27262-47-1
PubChem: 10089
ChEBI: 6149
PDB-CCD: OJ0[PDBj]
NIKKAJI: J153.469F
